MNXR110681: R06958

Reaction: 2-cis-(+)-abscisic aldehyde = abscisic alcohol
Not balanced or not checked.

The same reaction in each source database:
- KEGG R06958: Abscisic aldehyde <=> Abscisic alcohol
- ModelSEED rxn04767 (R06958): 2 H+ + Abscisic aldehyde = Abscisic alcohol
